Nicotinate and Nicotinamide metabolism (SABIO-RK pathway)
Class: Metabolism of Cofactors and Vitamins

1. NADH + H+ + Nicotine blue <-> NAD+ + Nicotine blue leuco form
   nicotine blue oxidoreductase (EC 1.1.1.328): Arthrobacter nicotinovorans nboR (Q93NF6)
   cofactors: Riboflavin-5-phosphate
2. 2-Methyleneglutarate <-> Methylitaconate
3. ATP + H2O + L-Glutamine + Deamino-NAD+ <-> NAD+ + L-Glutamate + Diphosphate + AMP
   NAD+ synthase (glutamine-hydrolysing) (EC 6.3.5.1): Homo sapiens NADSYN1 (Q6IA69)
4. H2O + UDPglucose <-> UMP + D-Glucose 1-phosphate
   nucleoside-triphosphate diphosphatase (EC 3.6.1.9): Hordeum vulgare sagppase (Q9AVV7); Rattus norvegicus Enpp3 (P97675)
   UDP-sugar diphosphatase (EC 3.6.1.45): Sus scrofa
5. L-Aspartate + O2 <-> H2O2 + Iminoaspartate
6. NAD+ + L-Aspartate <-> NADH + H+ + Iminoaspartate
7. L-Aspartate + NADP+ <-> H+ + NADPH + Iminoaspartate
8. NAD+ + H2O + Succinate semialdehyde <-> NADH + H+ + Succinate
   succinate-semialdehyde dehydrogenase (NAD+) (EC 1.2.1.24): Acinetobacter baylyi tgnE (Q6F9G0); Homo sapiens ALDH5A1 (P51649)
   aldehyde dehydrogenase (NAD+) (EC 1.2.1.3): Bos taurus; Homo sapiens; Rattus norvegicus
   L-glutamate gamma-semialdehyde dehydrogenase (EC 1.2.1.88): Homo sapiens; Rattus norvegicus Aldh4a1 (P0C2X9)
   2,5-dioxovalerate dehydrogenase (EC 1.2.1.26): Acinetobacter baylyi ACIAD0131 (Q6FFQ0)
   succinate-semialdehyde dehydrogenase (NADP+) (EC 1.2.1.79): Mycobacterium tuberculosis gabD2 (P9WNX7), gabD1 (P9WNX9)
   inhibitors (-): AMP
9. H2O + NADP+ + Succinate semialdehyde <-> H+ + NADPH + Succinate
   2,5-dioxovalerate dehydrogenase (EC 1.2.1.26): Acinetobacter baylyi ACIAD0131 (Q6FFQ0); Halobacterium volcanii
   succinate-semialdehyde dehydrogenase (NADP+) (EC 1.2.1.79): Mycobacterium bovis; Mycobacterium smegmatis; Mycobacterium tuberculosis gabD2 (P9WNX7), gabD1 (P9WNX9)
   aldehyde reductase (EC 1.1.1.21): Sus scrofa
10. Maleate <-> Fumarate
   maleate isomerase (EC 5.2.1.1): Alcaligenes faecalis maiA (O24766)
11. NH3 + Maleate <-> H2O + Maleamate
12. S-Adenosyl-L-methionine + Nicotinamide <-> S-Adenosyl-L-homocysteine + 1-Methylnicotinamide
13. S-Adenosyl-L-methionine + Nicotinate <-> S-Adenosyl-L-homocysteine + N-Methylnicotinate
   nicotinate N-methyltransferase (EC 2.1.1.7): Aquilegia coerulea A0A2G5EGN5; Arabidopsis thaliana NANMT1 (Q9SCP7); Glycine max NANMT1 (I1M2U5); Oryza sativa NANMT1 (Q6K9X3); Pinus massoniana A0A3G4ZJW5; Solanum lycopersicum LOC101260288 (A0A3Q7INC3); Theobroma cacao A0A061ET56
14. Glycine + Nicotinate <-> H2O + Nicotinurate
15. (2R,3S)-2,3-Dimethylmalate <-> H2O + Dimethylmaleate
16. Reduced ferredoxin + 6-Hydroxynicotinate <-> Oxidized ferredoxin + 1,4,5,6-Tetrahydro-6-oxonicotinate
17. H2O + 2,6-Dihydroxypseudooxynicotine <-> 2,6-Dihydroxypyridine + 4-(Methylamino)butyrate
   2,6-dihydroxypseudooxynicotine hydrolase (EC 3.7.1.19): Arthrobacter nicotinovorans Q93NG6
18. ATP + NH4+ + Deamino-NAD+ <-> NAD+ + H+ + Diphosphate + AMP
   NAD+ synthase (EC 6.3.1.5): Bacillus subtilis nadE (P08164)
   NAD+ synthase (glutamine-hydrolysing) (EC 6.3.5.1): Homo sapiens NADSYN1 (Q6IA69)
19. Methylitaconate <-> Dimethylmaleate
20. 2 H2O + 2 O2 + 1-Methylnicotinamide <-> 2 H2O2 + N1-Methyl-2-pyridone-5-carboxamide + N1-Methyl-4-pyridone-5-carboxamide
   xanthine oxidase (EC 1.17.3.2): Homo sapiens XDH (P47989)
21. 2 H2O + 1,4,5,6-Tetrahydro-6-oxonicotinate <-> NH3 + (S)-2-Formylglutarate
   enamidase (EC 3.5.2.18): Eubacterium barkeri Ena (Q0QLE9)
22. NADH + H+ + O2 + 2,6-Dihydroxypyridine <-> NAD+ + H2O + 2,3,6-Trihydroxypyridine
   2,6-dihydroxypyridine 3-monooxygenase (EC 1.14.13.10): Arthrobacter nicotinovorans dhpH (Q93NG3)
   cofactors: FAD
23. H2O + Nicotinamide <-> NH3 + Nicotinate
24. H2O + Nicotinamide nucleotide <-> NH3 + Nicotinate D-ribonucleotide
25. ADP + Nicotinate D-ribonucleotide <-> ATP + Nicotinate D-ribonucleoside
26. NADP+ + Nicotinate <-> Nicotinamide + Nicotinic acid adenine dinucleotide phosphate
   NAD+ nucleosidase (EC 3.2.2.5): Homo sapiens CD38 (P28907)
27. ATP + NAD+ <-> ADP + NADP+
   NAD+ kinase (EC 2.7.1.23): Bacillus subtilis ppnKA (O31612); Escherichia coli nadK (P0A7B3); Homo sapiens NADK (O95544), NADK2 (Q4G0N4); Methanocaldococcus jannaschii MJ0917 (Q58327); Micrococcus luteus Q8VUL9; Mycobacterium tuberculosis ppnK (P9WHV7); Salmonella typhimurium nadK (P65774)
   activators (+): Pyridine-2,3-dicarboxylate
   inhibitors (-): NADH; NADPH
   cofactors: Mg2+
28. H2O + ADPribose <-> AMP + D-Ribose 1-phosphate
   nucleoside-triphosphate diphosphatase (EC 3.6.1.9): Hordeum vulgare sagppase (Q9AVV7); Rattus norvegicus
29. O2 + 2 6-Hydroxynicotinate <-> 2 CO2 + 2 2,5-Dihydroxypyridine
30. NAD+ + H2O <-> Nicotinamide + ADPribose
   NAD+ nucleosidase (EC 3.2.2.5): Bacillus subtilis; Bos taurus; Homo sapiens CD38 (P28907); Mus musculus Art2a (P17981); Neurospora crassa; Rattus norvegicus; Sphingobacterium faecium cap12 (A0A2T5Y4G4); Streptococcus equisimilis nga (Q5R2E3); Streptococcus pyogenes nga (Q5R2E0)
   NAD(P)+ nucleosidase (EC 3.2.2.6): Oryctolagus cuniculus
   Pentosyltransferases (EC 2.4.2): Homo sapiens PARP9 (Q8IXQ6), DTX3L (Q8TDB6); Pseudomonas aeruginosa eta (P11439)
   protein acetyllysine N-acetyltransferase (EC 2.3.1.286): Plasmodium falciparum Sir2A (Q8IE47)
   activators (+): c-di-GMP
   inhibitors (-): 3-Acetylpyridine-adenine dinucleotide; ADPribose; Deamino-NAD+; Nicotinylhydroxamic acid-DPN+; beta-D-Glucosylpoly(ribitol phosphate); thio-NAD+
   cofactors: 1,4-Dithiothreitol
31. NAD+ + H2O <-> AMP + Nicotinamide nucleotide
   NAD+ diphosphatase (EC 3.6.1.22): Arabidopsis thaliana NUDT1 (Q9CA40); Bacillus methanolicus
   nucleoside-triphosphate diphosphatase (EC 3.6.1.9): Rattus norvegicus
   cofactors: Mn2+
32. NAD+ + NADPH <-> NADH + NADP+
   proton-translocating NAD(P)+ transhydrogenase (EC 7.1.1.1): Rattus norvegicus Nnt (Q5BJZ3)
33. H2O + NADP+ <-> Phosphate + NAD+
   Phosphoric monoester hydrolases (EC 3.1.3): Arthrobacter sp. P83575, P83576; Escherichia coli cca (P06961); Methanocaldococcus jannaschii MJ0917 (Q58327)
   alkaline phosphatase (EC 3.1.3.1): Homo sapiens
   nocturnin (EC 3.1.3.108): Archaeoglobus fulgidus suhB (O30298); Escherichia coli cysQ (P22255); Methanocaldococcus jannaschii suhB (Q57573)
   activators (+): Ni2+
   inhibitors (-): LiCl
   cofactors: Mg2+
34. H2O + NADP+ <-> ADPribose 2'-phosphate + Nicotinamide
   NAD(P)+ nucleosidase (EC 3.2.2.6): Oryctolagus cuniculus
   NAD+ nucleosidase (EC 3.2.2.5): Bacillus subtilis
35. ATP + Nicotinamide nucleotide <-> NAD+ + Diphosphate
   nicotinamide-nucleotide adenylyltransferase (EC 2.7.7.1): Bos taurus; Escherichia coli nadR (P27278); Haemophilus influenzae; Homo sapiens NMNAT3 (Q96T66), NMNAT2 (Q9BZQ4), NMNAT1 (Q9HAN9); Methanothermobacter thermautotrophicus MTH_150 (O26253); Mus musculus Nmnat1 (Q9EPA7); Salmonella enterica; Salmonella typhimurium; Sus scrofa
   activators (+): Mg2+
   inhibitors (-): Deamino-NAD+; P1-(Adenosine-5')-P3-(nicotinamide-riboside-5')-triphosphate; P1-(Adenosine-5')-P4-(nicotinamide-riboside-5')-triphosphate
36. ATP + NH3 + Deamino-NAD+ <-> NAD+ + Diphosphate + AMP
37. H2O + Nicotinamide nucleotide <-> D-Ribose 5-phosphate + Nicotinamide
   NMN nucleosidase (EC 3.2.2.14): Oryctolagus cuniculus
   inhibitors (-): ADPribose; ATPribose; D-Ribose 5-phosphate; NADH; NADPH; Nicotinamide; Reduced nicotinamide nucleotide
38. Diphosphate + Nicotinamide nucleotide <-> 5-Phospho-alpha-D-ribose 1-diphosphate + Nicotinamide
   nicotinamide phosphoribosyltransferase (EC 2.4.2.12): Homo sapiens NAMPT (P43490); Mus musculus Nampt (Q99KQ4); Rattus norvegicus Nampt (Q80Z29)
   activators (+): Mg2+
   inhibitors (-): FK866
   cofactors: ATP; Mg2+
39. H2O + N-Ribosylnicotinamide <-> D-Ribose + Nicotinamide
40. H2O + NADP+ + Nicotinate <-> H+ + NADPH + 6-Hydroxynicotinate
41. Diphosphate + Nicotinate D-ribonucleotide <-> 5-Phospho-alpha-D-ribose 1-diphosphate + Nicotinate
   nicotinate phosphoribosyltransferase (EC 6.3.4.21): Homo sapiens NAPRT (Q6XQN6)
   activators (+): ATP; Phosphate
   inhibitors (-): Coenzyme A
   cofactors: Mg2+
42. Phosphate + N-Ribosylnicotinamide <-> alpha-D-Ribose 1-phosphate + Nicotinamide
43. Phosphate + Nicotinate D-ribonucleoside <-> alpha-D-Ribose 1-phosphate + Nicotinate
44. H2O + Nicotinamide nucleotide <-> Phosphate + N-Ribosylnicotinamide
45. ATP + N-Ribosylnicotinamide <-> ADP + Nicotinamide nucleotide
   ribosylnicotinamide kinase (EC 2.7.1.22): Salmonella enterica
46. H2O + Deamino-NAD+ <-> AMP + Nicotinate D-ribonucleotide
47. ATP + Nicotinate D-ribonucleotide <-> Diphosphate + Deamino-NAD+
   nicotinate-nucleotide adenylyltransferase (EC 2.7.7.18): Homo sapiens NMNAT3 (Q96T66), NMNAT2 (Q9BZQ4), NMNAT1 (Q9HAN9)
   nicotinamide-nucleotide adenylyltransferase (EC 2.7.7.1): Homo sapiens NMNAT2 (Q9BZQ4), NMNAT1 (Q9HAN9)
   inhibitors (-): NAD+; P1-(Adenosine-5')-P4-(nicotinic-acid-riboside-5')-tetraphosphate
48. H2O + O2 + 2,5-Dihydroxypyridine <-> Formate + Maleamate
49. H2O + Nicotinate D-ribonucleotide <-> Phosphate + Nicotinate D-ribonucleoside
50. CO2 + Diphosphate + Nicotinate D-ribonucleotide <-> 5-Phospho-alpha-D-ribose 1-diphosphate + Pyridine-2,3-dicarboxylate
   nicotinate-nucleotide diphosphorylase (carboxylating) (EC 2.4.2.19): Escherichia coli nadC (P30011); Ricinus communis B9SJ40
   inhibitors (-): 2-Hydroxynicotinate; Fructose 1,6-bisphosphate; Phthalate
   cofactors: Mg2+
51. Phosphate + 2 H2O + Pyridine-2,3-dicarboxylate <-> Glycerone phosphate + Iminoaspartate
52. NAD+ + Polyphosphate <-> NADP+ + Polyphosphate
   NAD+ kinase (EC 2.7.1.23): Bacillus subtilis ppnKA (O31612); Mycobacterium tuberculosis ppnK (P9WHV7)
   activators (+): Pyridine-2,3-dicarboxylate
53. H2O + O2 + 6-Hydroxynicotinate <-> H2O2 + 2,6-Dihydroxynicotinate
54. Phosphate + N-Ribosylnicotinamide <-> D-Ribose 1-phosphate + Nicotinamide
55. NADH + H2O <-> AMP + Reduced nicotinamide nucleotide
   NAD+ diphosphatase (EC 3.6.1.22): Arabidopsis thaliana NUDT19 (Q94A82), NUDT2 (Q94B74), NUDT1 (Q9CA40), NUDT6 (Q9SJC4), NUDT7 (Q9SU14); Bacillus methanolicus; Mus musculus Nudt13 (Q8JZU0)
   8-oxo-dGTP diphosphatase (EC 3.6.1.55): Arabidopsis thaliana NUDT25 (Q9C6Z2)
   nucleoside-triphosphate diphosphatase (EC 3.6.1.9): Rattus norvegicus
   cofactors: Mg2+; Mn2+
56. O2 + 2,5-Dihydroxypyridine <-> H+ + N-Formylmaleamate
   2,5-dihydroxypyridine 5,6-dioxygenase (EC 1.13.11.9): Pseudomonas putida